Reaction: ATP + Coenzyme A + 3alpha,7alpha-Dihydroxy-5beta-cholestanate <-> Diphosphate + AMP + 3alpha,7alpha-Dihydroxy-5beta-cholestanoyl-CoA (SABIO-RK)